2,7-Dihydroxy-4'-methoxyisoflavanone (cpd14909) in ModelSEED biochemistry

formula C16H14O5, charge 0, mass 286.0; SMILES COc1ccc([C@@H]2C(=O)c3ccc(O)cc3O[C@H]2O)cc1; InChIKey PKQQPELXMZRYJY-GDBMZVCRSA-N

Synonyms: (2R,3S)-2,7-dihydroxy-3-(4-methoxyphenyl)-2,3-dihydro-4H-1-benzopyran-4-one; (2R,3S)-2,7-dihydroxy-4'-methoxyisoflavanone

KEGG C16190; MetaCyc CPD-3502; ChEBI 85906

Formed in:
- S-Adenosyl-L-methionine + 2,7,4'-Trihydroxyisoflavanone <=> S-Adenosyl-homocysteine + H+ + 2,7-Dihydroxy-4'-methoxyisoflavanone (rxn14192, EC 2.1.1.212)
Consumed in:
- 2,7-Dihydroxy-4'-methoxyisoflavanone => 2,7,4'-Trihydroxyisoflavanone (rxn07536)
- 2,7-Dihydroxy-4'-methoxyisoflavanone => H2O + H+ + Formononetin (rxn07537, EC 4.2.1.105)